ModelSEED biochemistry: EC 1.9.3

10 reactions.

rxn10043 | cytochrome-c oxidase (H+/e- = 2) | 0.5 O2 [inside] + 4 H+ [inside] + 2 Cytochrome c2+ [inside] <=> H2O [inside] + 4 H+ [outside] + 2 Cytochrome c3+ [inside] | EC 1.9.3.1
rxn10947 | CYOO_HP | O2 [inside] + 1.98 H+ [inside] + 4 Cytochrome c2+ [inside] <=> 1.99 H2O [inside] + 2 H+ [outside] + 4 Cytochrome c3+ [inside] + 0.005 O2- [inside] | EC 1.9.3.1; also called cytochromec553oxidase-Hpylori; not balanced as written (CI:0.015)
rxn13688 | cytochrome-c oxidase (2 protons translocated) | 0.5 O2 [inside] + 2 H+ [inside] + 2 Cytochrome c2+ [inside] <=> H2O [inside] + 2 H+ [outside] + 2 Cytochrome c3+ [inside] | EC 1.9.3.1; BiGG CYOO2, CYOO3_2
rxn19357 | complex IV (mitochondrial electron transport) | O2 + 4 H+ + 4 Cytochromes-C-Reduced <=> 2 H2O + 4 Cytochromes-C-Oxidized | EC 1.9.3.1; MetaCyc CYTOCHROME-C-OXIDASE-RXN; also called NADH cytochrome c oxidase; Warburg's respiratory enzyme; complex IV (electron transport); cytochrome a3
rxn19358 | complex IV (mitochondrial electron transport) | O2 + 4 H+ + 4 Cytochromes-C-Reduced <=> 2 H2O + 4 Cytochromes-C-Oxidized | EC 1.9.3.1; MetaCyc CYTOCHROME-C-OXIDASE-RXN; also called NADH cytochrome c oxidase; Warburg's respiratory enzyme; complex IV (electron transport); cytochrome a3; obsolete duplicate of rxn19357, rxn19359, rxn38066, rxn38067
rxn19359 | complex IV (mitochondrial electron transport) | O2 + 4 H+ + 4 Cytochromes-C-Reduced <=> 2 H2O + 4 Cytochromes-C-Oxidized | EC 1.9.3.1; MetaCyc CYTOCHROME-C-OXIDASE-RXN; also called NADH cytochrome c oxidase; Warburg's respiratory enzyme; complex IV (electron transport); cytochrome a3; obsolete duplicate of rxn19357, rxn19358, rxn38066, rxn38067
rxn32937 | Cytochrome-c oxidase | O2 + 4 H+ + 4 Cytochrome c2+ <=> 2 H2O + 4 Cytochromes-C-Oxidized | EC 1.9.3.1; not balanced as written (MI:C:-32/H:-44/N:-16/O:-16/R:-8|CI:-4)
rxn38066 | CYTOCHROME-C-OXIDASE-RXN.e | O2 + 4 H+ + 4 Cytochromes-C-Reduced <=> 2 H2O + 4 Cytochromes-C-Oxidized | EC 1.9.3.1; MetaCyc CYTOCHROME-C-OXIDASE-RXN; also called NADH cytochrome c oxidase; Warburg's respiratory enzyme; complex IV (electron transport); cytochrome a3; obsolete duplicate of rxn19357, rxn19358, rxn19359, rxn38067
rxn38067 | CYTOCHROME-C-OXIDASE-RXN.n | O2 + 4 H+ + 4 Cytochromes-C-Reduced <=> 2 H2O + 4 Cytochromes-C-Oxidized | EC 1.9.3.1; MetaCyc CYTOCHROME-C-OXIDASE-RXN; also called NADH cytochrome c oxidase; Warburg's respiratory enzyme; complex IV (electron transport); cytochrome a3; obsolete duplicate of rxn19357, rxn19358, rxn19359, rxn38066
rxn44249 | unnamed reaction | O2 [inside] + 8 H+ [inside] + 4 Cytochromes-C-Reduced [outside] <=> 2 H2O [inside] + 4 H+ [outside] + 4 Cytochromes-C-Oxidized [outside] | EC 1.9.3.1; MetaCyc CYTOCHROME-C-OXIDASE-RXN, RXN-15830